Radial spoke head protein 3 homolog (gene RSPH3, UniProt Q86UC2, HMDBP12749); also called A-kinase anchor protein RSPH3, Radial spoke head-like protein 2

Organism: Homo sapiens
Specific function: Functions as a protein kinase A-anchoring protein that scaffolds the cAMP-dependent protein kinase holoenzyme. May serve as a point of convergence for MAPK and PKA signaling in cilia.
Domains: Radial_spoke_3 (PF06098)

Associated metabolites
Convergence

Gene Ontology
Cellular component: cytoplasm; cilium; cytoskeleton

References
PMID 14574404, PMID 14702039, PMID 15489334, PMID 19684019, PMID 26073779, PMID 27120127